Text mining of the figure suggests these Homo sapiens genes: HIF1A, GABPA, NFE2L2, NR2F1, BHLHE41, RB1

Caption: Hypoxia is a key driver of breast cancer (BC) dormancy. The presence of hypoxic subregions within the primary tumour is a common feature of BC, arising due to rapid tumour growth exceeding angiogenesis and leading to insufficient oxygen supply. Through both HIF-1α-dependent and independent signalling pathways, hypoxia primes BC cells with stress-adaptive mechanisms that enhance their resilience and survival. This adaptation contributes to the survival of dormant BC cells in the bone marrow, a naturally hypoxic microenvironment. Hypoxia-primed BC cells exhibit a dormant phenotype (G0/G1 arrest) with increased expression of dormancy-associated genes such as NR2F1, DEC2, and post-translational events like pRb, along with activation of the NRF2 oxidative stress response. The well-established link between hypoxia and BC dormancy in disseminated tumour cells (DTCs) may explain the poor prognosis and aggressive recurrence commonly observed in hypoxic BC cases
Paper: Decoding the adaptive survival mechanisms of breast cancer dormancy. Francis M. Barnieh, et al. Oncogene. 2025 Aug 27;44(40). PMC12477053, F2
Pathway figure: Tumour hypoxia as a major inducer of breast cancer dormancy
